# CRC regulon

Organism: Arabidopsis thaliana
Source: ATRM (Arabidopsis Transcriptional Regulatory Map)

Activated targets (1):
- AG (AT4G18960), K-box region and MADS-box transcription factor family protein: PMID 18441215, 10225997

Regulator gene: AT1G69180, Plant-specific transcription factor YABBY family protein
